MetaCyc pathway: acetaldehyde biosynthesis II

1 reaction in ModelSEED biochemistry, ordered through shared intermediates.

1. rxn00168 | pyruvate carboxy-lyase (acetaldehyde-forming) | Pyruvate + H+ => CO2 + Acetaldehyde | EC 4.1.1.1; dG'0 -3.5 +/- 1.2 kcal/mol (Group contribution)

Classes: Acetaldehyde Biosynthesis; Pyruvate Fermentation to Acetoin; Pyruvate Fermentation to Acetate; Sucrose Degradation; Pyruvate Fermentation to Ehanol; Fermentation to Acetate; Fermentation of Pyruvate; Fermentation to Short-Chain Fatty Acids; Fermentation to Alcohols; ; Sugar Degradation; Carboxylate Degradation; Carbohydrate Degradation; Generation of Precursor Metabolite and Energy; Carbohydrate Biosynthesis; Degradation/Utilization/Assimilation; Secondary Metabolite Biosynthesis

Contained in: pyruvate fermentation to ethanol II; pyruvate fermentation to acetate VIII; pyruvate fermentation to acetoin III; chitin degradation to ethanol; superpathway of fermentation (Chlamydomonas reinhardtii); long chain fatty acid ester synthesis (engineered); superpathway of anaerobic sucrose degradation